Prss30 (MGI:MGI:1353645)
Organism: Mus musculus
Type: Gene Ontology causal activity model

Annotated activities:
- Prss30 has serine-type peptidase activity [sequence alignment: PMID 10786627]